Relations of Homo sapiens PNLIPRP2 in Recon X, through Pathway Commons
Pathway Commons derived these pairs by rule from the database's reactions. Any PMIDs belong to those reactions, and may not test the pair.

PNLIPRP2 catalyses a step that precedes the step catalysed by SLC27A4 [PMID 9, 2009, 1379598, 1783385, 2753032, 3304425 and 4 more].
PNLIPRP2 controls consumption of triglyceride [PMID 1379598, 1783385, 2066663, 2318975, 2753032, 3304425 and 8 more].
PNLIPRP2 controls production of diglyceride [PMID 1379598, 1783385, 2066663, 2318975, 2753032, 3304425 and 8 more].